Organism: Pseudomonas aeruginosa PAO1
Location: Outer Membrane
General function: transmembrane transport

Protein: Outer membrane protein OprG precursor (oprG, PA4067); also called yciD; ompW